Organism: Halobacterium salinarum (strain ATCC 700922 / JCM 11081 / NRC-1) (Halobacterium halobium)

Sub-pathway: 7,8-dihydrofolate from 2-amino-4-hydroxy-6-hydroxymethyl-7,8-dihydropteridine diphosphate and 4-aminobenzoate
Step 1 of 2: Probable bifunctional folylpolyglutamate synthase/dihydropteroate synthase, gene folP (VNG_0412G), UniProt Q9HS44, EC 6.3.2.17, 2.5.1.15
  (6S)-5,6,7,8-tetrahydrofolyl-(gamma-L-Glu)(n) + L-glutamate + ATP = (6S)-5,6,7,8-tetrahydrofolyl-(gamma-L-Glu)(n+1) + ADP + phosphate + H(+) [RHEA:10580]
  (7,8-dihydropterin-6-yl)methyl diphosphate + 4-aminobenzoate = 7,8-dihydropteroate + diphosphate [RHEA:19949]
  Cofactors: Mg(2+)

Pathway: tetrahydrofolate biosynthesis (cofactor biosynthesis) in Halobacterium salinarum (strain ATCC 700922 / JCM 11081 / NRC-1) (Halobacterium halobium).
